Casini2022 - genome scale metabolic model (iMTD22IC) of Methanothermobacter thermautotrophicus Delta H (BioModels MODEL2211290001): Amino Acids (Lysine, Homoserine)
Organism: Methanothermobacter thermautotrophicus str. Delta H
2 reactions and 2 genes.

- L-Aspartate + ATP => 4-Phospho-L-aspartate + ADP in the cytosol. Aspartokinase, aspartate kinase (EC 2.7.2.4), encoded by ISG35_03755.
- 4-Phospho-L-aspartate + Intracellular proton, H+_c + NADPH <=> L-Aspartate 4-semialdehyde + NADP+, coenzyme II + Phosphate in the cytosol. Aspartate-semialdehyde dehydrogenase (EC 1.2.1.11), encoded by ISG35_03740.